Scyl1 (MGI:MGI:1931787)
GO-CAM causal activity model. Organism: Mus musculus.

Annotated activities:
- Scyl1 acts causally upstream of or within neuron development (occurs in sciatic nerve) [PMID 29437892]
- Scyl1 acts causally upstream of or within inflammatory response (occurs in motor neuron; occurs in spinal cord ventral horn) [PMID 29437892]
- Scyl1 acts causally upstream of or within intracellular protein localization (occurs in spinal cord ventral horn; input Tardbp) [PMID 29437892]
- Scyl1 acts causally upstream of or within spinal cord motor neuron differentiation [PMID 29437892]
Other statements:
- inflammatory response (occurs in spinal cord ventral horn) [PMID 29437892]